Regulon: SufR regulon
Organism: Synechococcus elongatus PCC 7942
Source: RegPrecise 3
Regulator type: Transcription factor
Regulation mode: repressor
Size: 6 genes in 2 operons
Method: comparative genomics reconstruction; positions are relative to the first gene's start codon
Biological process: Iron-sulfur cluster biogenesis
Effector: Iron-sulfur cluster redox state
Regulator family: [Other]
Regulator locus tag: Synpcc7942_1733
Regulog: SufR - Cyanobacteria

Regulated operons:
Operon sufR
  Sites: TTGAACAACACAGACGTTGCTTAA at -136 (score 5.7); TTGAACAACATCAATGTTGTCAAA at -98 (score 5.7)
  sufR (Synpcc7942_1733): Iron-sulfur cluster biogenesis regulator SufR in Cyanobacteria
Operon ftrC-sufB-sufC-sufD-sufS
  Sites: TTTGACAACATTGATGTTGTTCAA at -101 (score 5.1); TTAAGCAACGTCTGTGTTGTTCAA at -63 (score 5.1)
  ftrC (Synpcc7942_1734): Ferredoxin thioredoxin reductase catalytic chain
  sufB (Synpcc7942_1735): Iron-sulfur assembly protein
  sufC (Synpcc7942_1736): Iron-sulfur assembly ATPase
  sufD (Synpcc7942_1737): Iron-sulfur assembly protein
  sufS (Synpcc7942_1738): Cysteine desulfurase (EC 2.8.1.7)
